psilocybin biosynthesis

Organisms with evidence: Sus scrofa, Camptotheca acuminata, Homo sapiens, Ophiorrhiza pumila, Catharanthus roseus, Psilocybe cubensis
Source: MetaCyc
The source copy stores no step order; order and directions below are inferred from shared metabolites.

Reaction steps:
1. L-tryptophan + H+ => tryptamine + CO2 (EC 4.1.1.28, 4.1.1.105; AROMATIC-L-AMINO-ACID-DECARBOXYLASE-RXN)
   enzyme: tryptophan decarboxylase, gene not recorded; cofactors: pyridoxal 5'-phosphate; inhibited by iodoacetate, borohydride, phenylhydrazine, Hg2+, hydrogen cyanide
   enzyme: L-tryptophan decarboxylase [Sus scrofa], encoded by DDC (P80041); cofactors: pyridoxal 5'-phosphate; inhibited by carbidopa
   enzyme: tryptophan decarboxylase [Camptotheca acuminata], encoded by tdc1 (P93082), tdc2 (P93083)
   enzyme: L-tryptophan decarboxylase, gene not recorded; cofactors: pyridoxal 5'-phosphate; inhibited by tryptamine
   enzyme: L-tryptophan decarboxylase [Homo sapiens], encoded by DDC (P20711); cofactors: pyridoxal 5'-phosphate
   enzyme: L-tryptophan decarboxylase, gene not recorded
   enzyme: tryptophan decarboxylase [Ophiorrhiza pumila], encoded by tdc (Q8H0D7)
   enzyme: tryptophan decarboxylase [Catharanthus roseus], encoded by TDC (P17770); cofactors: pyridoxal 5'-phosphate; inhibited by tryptamine (competitive), D-tryptophan (noncompetitive), p-chloromercuribenzoate
   enzyme: tryptophan decarboxylase [Psilocybe cubensis], encoded by psiD
2. tryptamine + a reduced [NADPH-hemoprotein reductase] + oxygen => 4-hydroxytryptamine + an oxidized [NADPH-hemoprotein reductase] + H2O (EC 1.14.99.59; RXN-19089)
   enzyme: tryptamine 4-monooxygenase, gene not recorded
   enzyme: tryptamine 4-monooxygenase [Psilocybe cubensis], encoded by psiH
3. 4-hydroxy-L-tryptophan + H+ => 4-hydroxytryptamine + CO2 (EC 4.1.1.105; RXN-19124)
   enzyme: 4-hydroxy-L-tryptophan decarboxylase, gene not recorded
   enzyme: 4-hydroxy-L-tryptophan decarboxylase [Psilocybe cubensis], encoded by psiD
4. ATP + 4-hydroxytryptamine => ADP + norbaeocystin + H+ (EC 2.7.1.222; RXN-19090)
   enzyme: 4-hydroxytryptamine kinase, gene not recorded; cofactors: Mg2+
   enzyme: 4-hydroxytryptamine kinase [Psilocybe cubensis], encoded by psiK
   follows step 2
5. S-adenosyl-L-methionine + norbaeocystin => S-adenosyl-L-homocysteine + baeocystin + H+ (RXN-19091)
   enzyme: psilocybin synthase [Psilocybe cubensis], encoded by psiM
6. S-adenosyl-L-methionine + baeocystin => S-adenosyl-L-homocysteine + psilocybin + H+ (RXN-19092)
   enzyme: psilocybin synthase [Psilocybe cubensis], encoded by psiM

Genes (9): DDC, tdc1, tdc, TDC, tdc2, psiD, psiH, psiK, psiM

Identifier: PWY-7936
Pathway class: Secondary Metabolite Biosynthesis
Expected taxonomic range: Psilocybe
